WNT Signaling in Bone Development and Homeostasis
WNT Signaling in Bone Development and Homeostasis. Zhendong Zhong, et al. Wiley Interdiscip Rev Dev Biol. ;3(6):489-500. PMC4199871, F2

In the absence of an upstream ligand, receptor Frizzled (FZD) and co-receptor LRP5/6 are inactive (1). The cytoplasmic β-catenin will be recruited into a “destruction complex” consisting of Axin, APC, casein kinase 1a (CK1) and glycogen synthase kinase 3 (GSK3) (2). This “destruction complex” facilitates the phosphorylation of β-catenin by GSK3 and subsequent ubiquitinylation (Ub) by β-TrCP, an E3 ligase, targeting β-catenin for proteasome-mediated degradation. In this context, the transcription repressor Groucho occupies T-Cell Factor/Lymphoid enhancer factor (TCF/LEF) DNA binding sites (7). This inactive state could also be caused by lack of co-receptors availability due to effectors (DKK1/WISE/SOST) binding to LRP5/6 and preventing its association with Wnt (3), or by other effectors associating with Wnts and blocking their ability to interact with the co-receptor complex (4). When a Wnt ligand engages the receptor complex (5), the C-terminus of LRP5/6 is phosphorylated, creating a binding site for Axin, resulting in inhibition of the destruction complex (6). This inhibits GSK3 activity, allowing cytoplasmic levels of β-catenin to increase (8). β-catenin subsequently translocates into the nucleus and complexes with LEF/TCF proteins and other co-factors to activate transcription of target genes (9).

Candidate Homo sapiens genes, from OCR of the figure and alias matching: LRP6, LRP5, DKK1, SOST, APC, CTNNB1, WIF1
